Organism: Homo sapiens
Source: UniProt location, location

Members (6):
- ALDOA, ANKRD2, FERMT2, KLHL40, MYZAP, SMTNL1

Category: I band